Relations between molecules in a Homo sapiens pathway from NCI Pathway Interaction Database (part 2 of 2).
These relations were computed from reaction records, so a cited paper may support only one of the underlying steps.

- Each of PLCB1, PLCB2, PLCB3 changes the state of ARFGAP1 [PMID 1319997, 1708307, 2558572, 3144974, 8125934, 8316840 and 21 more]; CALM1, CALM2, CALM3 [PMID 1319997, 1708307, 2558572, 3144974, 8125934, 8316840 and 23 more]; CHN2 [PMID 1319997, 1708307, 2558572, 3144974, 8125934, 8316840 and 21 more]; HRAS [PMID 1319997, 1379346, 1708307, 2558572, 3144974, 7637786 and 51 more]; KRAS [PMID 1319997, 1708307, 2558572, 3144974, 8125934, 8316840 and 23 more]; NFATC2 [PMID 1319997, 1708307, 2558572, 3144974, 8125934, 8316840 and 21 more]; NRAS [PMID 1319997, 1379346, 1708307, 2558572, 3144974, 8125934 and 31 more]; PRKCA [PMID 1319997, 1333955, 1374290, 1376928, 1599430, 1644792 and 68 more]; PRKCB [PMID 1319997, 1333955, 1374290, 1376928, 1599430, 1644792 and 60 more]; PRKCD [PMID 1319997, 1333955, 1374290, 1376928, 1599430, 1644792 and 69 more]; PRKCE [PMID 1319997, 1333955, 1374290, 1376928, 1599430, 1644792 and 60 more]; PRKCG [PMID 1319997, 1333955, 1374290, 1376928, 1599430, 1644792 and 51 more]; PRKCH [PMID 1319997, 1333955, 1374290, 1376928, 1599430, 1644792 and 48 more]; PRKCQ [PMID 1319997, 1333955, 1374290, 1376928, 1599430, 1644792 and 62 more]; PRRT2 [PMID 1319997, 1708307, 2558572, 3144974, 8125934, 8316840 and 22 more]; RASGRP1 [PMID 1319997, 1333955, 1374290, 1376928, 1599430, 1644792 and 63 more]; RASGRP2 [PMID 1319997, 1333955, 1374290, 1376928, 1599430, 1644792 and 57 more]; RRAS [PMID 1319997, 1708307, 2558572, 3144974, 8125934, 8316840 and 29 more]; TRPC3 [PMID 1319997, 1333955, 1374290, 1376928, 1599430, 1644792 and 58 more].
- PLCG1 changes the state of ARFGAP1 [PMID 1319997, 1708307, 2558572, 3144974, 8125934, 8316840 and 23 more]; CALM1, CALM2, CALM3 [PMID 1319997, 1708307, 2558572, 3144974, 8125934, 8316840 and 25 more]; CHN2 [PMID 1319997, 1708307, 2558572, 3144974, 8125934, 8316840 and 23 more]; HRAS [PMID 1319997, 1379346, 1708307, 2558572, 3144974, 7637786 and 53 more]; KRAS [PMID 1319997, 1708307, 2558572, 3144974, 8125934, 8316840 and 25 more]; NFATC2 [PMID 1319997, 1708307, 2558572, 3144974, 8125934, 8316840 and 23 more]; NRAS [PMID 1319997, 1379346, 1708307, 2558572, 3144974, 8125934 and 33 more]; PRKCA [PMID 1319997, 1333955, 1644792, 1708307, 2550068, 2558572 and 62 more]; PRKCB [PMID 1319997, 1333955, 1644792, 1708307, 2550068, 2558572 and 54 more]; PRKCD [PMID 1319997, 1333955, 1644792, 1708307, 2550068, 2558572 and 63 more]; PRKCE [PMID 1319997, 1333955, 1644792, 1708307, 2550068, 2558572 and 54 more]; PRKCG [PMID 1319997, 1333955, 1644792, 1708307, 2550068, 2558572 and 45 more]; PRKCH [PMID 1319997, 1333955, 1644792, 1708307, 2550068, 2558572 and 42 more]; PRKCQ [PMID 1319997, 1333955, 1644792, 1708307, 2550068, 2558572 and 56 more]; PRRT2 [PMID 1319997, 1708307, 2558572, 3144974, 8125934, 8316840 and 24 more]; RASGRP1 [PMID 1319997, 1333955, 1644792, 1708307, 2550068, 2558572 and 57 more]; RASGRP2 [PMID 1319997, 1333955, 1644792, 1708307, 2550068, 2558572 and 51 more]; RRAS [PMID 1319997, 1708307, 2558572, 3144974, 8125934, 8316840 and 31 more]; TRPC3 [PMID 1319997, 1333955, 1644792, 1708307, 2550068, 2558572 and 52 more].
- PLCG2 changes the state of ARFGAP1 [PMID 1319997, 1708307, 2558572, 3144974, 8125934, 8316840 and 21 more]; CALM1, CALM2, CALM3 [PMID 1319997, 1708307, 2558572, 3144974, 8125934, 8316840 and 23 more]; CHN2 [PMID 1319997, 1708307, 2558572, 3144974, 8125934, 8316840 and 21 more]; HRAS [PMID 1319997, 1379346, 1708307, 2558572, 3144974, 7637786 and 51 more]; KRAS [PMID 1319997, 1708307, 2558572, 3144974, 8125934, 8316840 and 23 more]; NFATC2 [PMID 1319997, 1708307, 2558572, 3144974, 8125934, 8316840 and 21 more]; NRAS [PMID 1319997, 1379346, 1708307, 2558572, 3144974, 8125934 and 31 more]; PRKCA [PMID 1319997, 1333955, 1334462, 1374290, 1376928, 1599430 and 71 more]; PRKCB [PMID 1319997, 1333955, 1334462, 1374290, 1376928, 1599430 and 63 more]; PRKCD [PMID 1319997, 1333955, 1334462, 1374290, 1376928, 1599430 and 72 more]; PRKCE [PMID 1319997, 1333955, 1334462, 1374290, 1376928, 1599430 and 63 more]; PRKCG [PMID 1319997, 1333955, 1374290, 1376928, 1599430, 1644792 and 51 more]; PRKCH [PMID 1319997, 1333955, 1374290, 1376928, 1599430, 1644792 and 48 more]; PRKCQ [PMID 1319997, 1333955, 1334462, 1374290, 1376928, 1599430 and 65 more]; PRRT2 [PMID 1319997, 1708307, 2558572, 3144974, 8125934, 8316840 and 22 more]; RASGRP1 [PMID 1319997, 1333955, 1334462, 1374290, 1376928, 1599430 and 66 more]; RASGRP2 [PMID 1319997, 1333955, 1334462, 1374290, 1376928, 1599430 and 60 more]; RRAS [PMID 1319997, 1708307, 2558572, 3144974, 8125934, 8316840 and 29 more]; TRPC3 [PMID 1319997, 1333955, 1334462, 1374290, 1376928, 1599430 and 61 more].
- PRKCA changes the state of MAPK1, MAPK3 [PMID 1330321, 7898932, 7992057, 8223433, 8226933, 8248196 and 70 more].
- PRKCQ changes the state of CAMK2A [PMID 1883394, 8125934, 9846481, 10677043, 10777564, 11287959 and 16 more]; MAPK1, MAPK3 [PMID 1330321, 1381507, 1883394, 7898932, 7992057, 8125934 and 88 more].
- PSEN1 changes the state of FGFR3 [PMID 21865593].
- PTPN11 changes the state of AKT1 [PMID 1374684, 1381348, 1652056, 2466336, 2833705, 7543144 and 193 more]; PIK3CA [PMID 1652056, 7982920, 8052307, 9029085, 9307042, 9593664 and 25 more]; PIK3R1 [PMID 11353842, 18469807].
- RAC1 changes the state of AKT1 [PMID 1374684, 1381348, 2466336, 2833705, 7543144, 7624799 and 134 more].
- RAF1 changes the state of MAP2K1 [PMID 1330321, 7565670, 7565795, 7706312, 7731720, 7731726 and 200 more]; MAP2K2 [PMID 7565670, 7565795, 7706312, 7731720, 7760801, 7760835 and 78 more]; MAPK1, MAPK3 [PMID 1330321, 3287375, 7898932, 7992057, 8223433, 8226933 and 103 more].
- RASA1 changes the state of HRAS [PMID 1460037, 1532814, 1549362, 1604323, 1645724, 2116237 and 62 more]; NRAS [PMID 1460037, 1532814, 1604323, 1645724, 1904555, 2122974 and 16 more].
- SDC2 changes the state of FOS, JUN [PMID 12815619]; PIK3CA, PIK3R1 [PMID 11353842, 18469807]; STAT1 [PMID 10918587, 17311277]; STAT3 [PMID 10918587].
- SHC1 changes the state of AKT1 [PMID 1374684, 1381348, 1652056, 2466336, 2833705, 7543144 and 184 more]; AKT2 [PMID 1374684, 1381348, 1652056, 2466336, 2833705, 7543144 and 149 more]; AKT3 [PMID 1374684, 1381348, 1652056, 2466336, 2833705, 7543144 and 144 more]; HRAS [PMID 1371879, 1377053, 1379346, 1460037, 1532814, 1549362 and 245 more]; NRAS [PMID 1371879, 1377053, 1460037, 1532814, 1569084, 1604323 and 131 more]; PRKCD [PMID 1334462, 2196173, 7499357, 7612269, 8034732, 8749392 and 14 more]; PRKCZ [PMID 1334462, 2196173, 7612269, 7737351, 8034732, 9029085 and 8 more].
- SOS1 changes the state of AKT1 [PMID 1374684, 1381348, 1652056, 2466336, 2833705, 7543144 and 193 more]; AKT2 [PMID 1374684, 1381348, 1652056, 2466336, 2833705, 7543144 and 149 more]; AKT3 [PMID 1374684, 1381348, 1652056, 2466336, 2833705, 7543144 and 144 more]; HRAS [PMID 1371879, 1377053, 1379346, 1460037, 1532814, 1549362 and 261 more]; NRAS [PMID 1371879, 1377053, 1460037, 1532814, 1569084, 1604323 and 150 more]; PRKCD [PMID 1374290, 1376928, 1599430, 1705565, 2011584, 2841328 and 22 more]; PRKCZ [PMID 7612269, 7737351, 8034732, 9029085, 10082559, 10891480 and 5 more].
- SRC changes the state of AKT1 [PMID 1374684, 1381348, 1652056, 2466336, 2833705, 7543144 and 192 more]; FGFR2, FGFR3 [PMID 1374684, 1381348, 1656221, 2466336, 2833705, 7543144 and 124 more]; FRS2 [PMID 15564375, 16893902]; SDC2 [PMID 15564375, 16893902, 16997272, 25884760].
- SYK changes the state of ARFGAP1 [PMID 1319997, 1708307, 2558572, 3144974, 8125934, 8316840 and 21 more]; CALM1, CALM2, CALM3 [PMID 1319997, 1708307, 2558572, 3144974, 8125934, 8316840 and 23 more]; CHN2 [PMID 1319997, 1708307, 2558572, 3144974, 8125934, 8316840 and 21 more]; HRAS [PMID 1319997, 1379346, 1708307, 2558572, 3144974, 7637786 and 51 more]; KRAS [PMID 1319997, 1708307, 2558572, 3144974, 8125934, 8316840 and 27 more]; NFATC2 [PMID 1319997, 1708307, 2558572, 3144974, 8125934, 8316840 and 21 more]; NRAS [PMID 1319997, 1379346, 1708307, 2558572, 3144974, 8125934 and 31 more]; PRKCA [PMID 1319997, 1374290, 1376928, 1599430, 1705565, 1708307 and 48 more]; PRKCB [PMID 1319997, 1374290, 1376928, 1599430, 1705565, 1708307 and 39 more]; PRKCD [PMID 1319997, 1374290, 1376928, 1599430, 1705565, 1708307 and 38 more]; PRKCE [PMID 1319997, 1374290, 1376928, 1599430, 1705565, 1708307 and 38 more]; PRKCG [PMID 1319997, 1374290, 1376928, 1599430, 1705565, 1708307 and 35 more]; PRKCH [PMID 1319997, 1374290, 1376928, 1599430, 1705565, 1708307 and 32 more]; PRKCQ [PMID 1319997, 1374290, 1376928, 1599430, 1705565, 1708307 and 38 more]; PRRT2 [PMID 1319997, 1708307, 2558572, 3144974, 8125934, 8316840 and 22 more]; RASGRP1 [PMID 1319997, 1374290, 1376928, 1599430, 1705565, 1708307 and 40 more]; RASGRP2 [PMID 1319997, 1374290, 1376928, 1599430, 1705565, 1708307 and 34 more]; RRAS [PMID 1319997, 1708307, 2558572, 3144974, 8125934, 8316840 and 29 more]; TRPC3 [PMID 1319997, 1374290, 1376928, 1599430, 1705565, 1708307 and 36 more].
- TRPC3 changes the state of CAMK2A [PMID 1883394, 8125934, 9846481, 10677043, 10777564, 11287959 and 16 more]; MAPK1, MAPK3 [PMID 1330321, 1883394, 7898932, 7992057, 8125934, 8223433 and 84 more].
- Each of ARF6, CDH1, PRKCA, PRKCB, PRRT2, STAT1 controls phosphorylation of MAPK1, MAPK3 [PMID 1330321, 7898932, 7992057, 8223433, 8226933, 8248196 and 68 more].
- FGF23 controls phosphorylation of STAT5B [PMID 15105428].
- FGFR2 controls phosphorylation of PLCG1 [PMID 1656221, 10652257].
- FGFR3 controls phosphorylation of PLCG1 [PMID 1656221, 10652257]; STAT5B [PMID 9153303, 15105428].
- GRB2 controls phosphorylation of AKT1 [PMID 8524413, 8617294, 8978681, 9065430, 9108028, 9109420 and 22 more]; MAPK1, MAPK3 [PMID 1330321, 7898932, 7992057, 8223433, 8226933, 8248196 and 72 more].
- MAP2K1 controls phosphorylation of MAPK1 [PMID 1330321, 1381507, 7559390, 7651428, 7898932, 7992057 and 938 more]; MAPK3 [PMID 1330321, 1381507, 1835084, 7535768, 7559390, 7651428 and 1060 more].
- MAP2K2 controls phosphorylation of MAPK1 [PMID 1330321, 1381507, 7559390, 7651428, 7898932, 7992057 and 110 more]; MAPK3 [PMID 1330321, 1381507, 1835084, 7535768, 7559390, 7651428 and 1059 more].
- MAP2K3 controls phosphorylation of MAPK11 [PMID 7535770, 7592586, 8622669, 8636072, 8798750, 9169478 and 28 more]; MAPK12 [PMID 9790884, 11238375, 11460167, 12217523, 12620219, 14665666 and 3 more]; MAPK13 [PMID 9790884, 10066767, 10201954, 11460167, 12217523, 12620219 and 23 more]; MAPK14 [PMID 7535770, 7592586, 7693711, 7839144, 7914033, 7997261 and 397 more].
- MAP2K6 controls phosphorylation of MAPK11 [PMID 7535770, 7592586, 7693711, 8622669, 8633070, 8636072 and 35 more]; MAPK12 [PMID 7693711, 8633070, 8663524, 9430721, 9790884, 10066767 and 39 more]; MAPK14 [PMID 7535770, 7592586, 7693711, 7839144, 7914033, 7997261 and 403 more].
- MAP2K7 controls phosphorylation of MAPK10 [PMID 8878481, 9162092, 9362518, 10318845, 10748139, 11062067 and 53 more]; MAPK8 [PMID 7839144, 8137421, 8878481, 9162092, 9312068, 9362518 and 249 more]; MAPK9 [PMID 8878481, 9162092, 9362518, 10318845, 10748139, 11062067 and 94 more].
- MAPK1 controls phosphorylation of FRS2 [PMID 12419216, 12974390, 18452557, 19652666]; RPS6KA1 [PMID 8387505, 9430688, 11335727, 11532940, 11544482, 12832467 and 27 more].
- MAPK3 controls phosphorylation of FRS2 [PMID 12419216, 12974390, 18452557, 19652666]; RPS6KA1 [PMID 8387505, 9430688, 11335727, 11532940, 11544482, 11583116 and 81 more].
- PDPK1 controls phosphorylation of AKT1 [PMID 7637810, 8524413, 8617294, 8978681, 9065430, 9094314 and 1399 more].
- PIK3CA controls phosphorylation of AKT1 [PMID 8524413, 8617294, 8978681, 9065430, 9108028, 9109420 and 540 more].
- PIK3R1 controls phosphorylation of AKT1 [PMID 8524413, 8617294, 8978681, 9065430, 9108028, 9109420 and 1285 more].
- PRKCZ controls phosphorylation of PEBP1 [PMID 10891480, 12551925].
- PTK2B controls phosphorylation of STAT5B [PMID 9153303, 15105428].
- PTPN11 controls phosphorylation of AKT1 [PMID 8524413, 8617294, 8978681, 9065430, 9108028, 9109420 and 22 more].
- RAC1 controls phosphorylation of AKT1 [PMID 8524413, 8617294, 8978681, 9065430, 9108028, 9109420 and 12 more].
- RAF1 controls phosphorylation of MAP2K1 [PMID 1330321, 7706312, 7731720, 7731726, 7760835, 7898932 and 163 more]; MAP2K2 [PMID 7706312, 7731720, 7760835, 7898932, 8223433, 8607979 and 39 more]; MAPK1, MAPK3 [PMID 1330321, 7898932, 7992057, 8223433, 8226933, 8248196 and 70 more].
- SDC2 controls phosphorylation of MAPK1, MAPK3 [PMID 1330321, 7898932, 7992057, 8223433, 8226933, 8248196 and 68 more]; PLCG1 [PMID 1656221, 10652257].
- SHC1 controls phosphorylation of AKT1 [PMID 8524413, 8617294, 8978681, 9065430, 9108028, 9109420 and 12 more]; MAPK1, MAPK3 [PMID 1330321, 7898932, 7992057, 8223433, 8226933, 8248196 and 68 more].
- SOS1 controls phosphorylation of AKT1 [PMID 8524413, 8617294, 8978681, 9065430, 9108028, 9109420 and 22 more]; MAPK1, MAPK3 [PMID 1330321, 7898932, 7992057, 8223433, 8226933, 8248196 and 68 more].
- SRC controls phosphorylation of SPRY2 [PMID 12593795, 12815057, 15564375, 15637081, 16000370, 16479008 and 8 more].
- CTNND1 controls transport of CDH1 [PMID 15509650].
- Each of FGFR2, FGFR3 controls transport of PLCG1 [PMID 1656221, 10652257]; STAT1 [PMID 9153303, 10918587, 17311277]; STAT3 [PMID 9153303, 10918587].
- Each of GRB2, PTPN11, RAC1, SHC1, SOS1 controls transport of AKT1 [PMID 8524413, 8617294, 8978681, 9065430, 9108028, 9109420 and 12 more].
- Each of HGF, MET controls transport of PLAUR [PMID 9707175].
- PDPK1 controls transport of AKT1 [PMID 8524413, 8617294, 8978681, 9065430, 9094314, 9108028 and 28 more].
- PIK3CA controls transport of AKT1 [PMID 8524413, 8617294, 8978681, 9065430, 9108028, 9109420 and 15 more].
- PIK3R1 controls transport of AKT1 [PMID 8524413, 8617294, 8978681, 9065430, 9108028, 9109420 and 14 more].
- SDC2 controls transport of PLCG1 [PMID 1656221, 10652257]; STAT1 [PMID 10918587, 17311277]; STAT3 [PMID 10918587].
- CDH2 controls expression of MMP9 [PMID 12398894, 17005551, 17409417].
- Each of FGFR2, FGFR3, SDC2 controls expression of SPP1 [PMID 12815619].
- Each of PIK3CA, PIK3R1 controls expression of PLAU [PMID 1380001, 8940113, 12370824].
- RUNX2 controls expression of BGLAP [PMID 7891679, 9182762, 11038178, 11545733, 12110689, 12231506 and 9 more].
- PIK3CA catalyses a step that precedes the step catalysed by INPP5D [PMID 1374684, 1381348, 1652056, 2174051, 2466336, 2833705 and 171 more]; SHC1 [PMID 1652056, 7556092, 7982920, 8052307, 8643691, 8744948 and 36 more].
- PIK3R1 catalyses a step that precedes the step catalysed by INPP5D [PMID 1372019, 1374684, 1381348, 1652056, 2174051, 2466336 and 176 more]; SHC1 [PMID 1652056, 7556092, 7982920, 8052307, 8643691, 8744948 and 36 more].
- Each of BCL6, BCR, CD79A, CD79B, EDNRA, EDNRB, GNA11, GNA14, GNA15, GNAQ, INPP5D controls production of 1D-myo-inositol 1,4,5-trisphosphate [PMID 1319997, 2558572, 3144974, 8474027, 15143197, 16452634 and 1 more].
- Each of BLNK, BTK, LYN, SYK controls production of 1D-myo-inositol 1,4,5-trisphosphate [PMID 1319997, 1708307, 2558572, 3144974, 8125934, 8316840 and 20 more].
- EDN1 controls production of 1D-myo-inositol 1,4,5-trisphosphate [PMID 1319997, 2558572, 3144974, 8474027, 11911850, 15143197 and 3 more].
- Each of PLCB1, PLCB2, PLCB3 controls production of 1D-myo-inositol 1,4,5-trisphosphate [PMID 1319997, 1328213, 1708307, 2558572, 3144974, 7683662 and 35 more].
- PLCG1 controls production of 1D-myo-inositol 1,4,5-trisphosphate [PMID 1319997, 1708307, 2558572, 3144974, 7486687, 8050374 and 34 more].
- PLCG2 controls production of 1D-myo-inositol 1,4,5-trisphosphate [PMID 1319997, 1708307, 2558572, 3144974, 8125934, 8316840 and 28 more].
- Found in complexes with one another: CBL, FGFR2, FGFR3, FRS2, GRB2, SDC2, SHC1, SOS1 [PMID 7556090, 8112292, 9489702, 9716598, 11071869, 11377828 and 9 more].
- Found in complexes with one another: FGFR2, FGFR3, FRS2, GAB1, GRB2, PTPN11, SDC2 [PMID 8943348, 10871282, 15689573].
- Found in complexes with one another: CBL, FGFR2, FGFR3, FRS2, GRB2, SDC2, SPRY2.
- Found in complexes with one another: FGF1, FGFR2, GRB2, SSH1 [PMID 15689573].
- Found in complexes with one another: FGFR2, NCAM1.
- Found in complexes with one another: FGF23, FGFR3, KL [PMID 15689573].
- Found in complexes with one another: FGF23, FGFR3, PTK2B.
- Found in complexes with one another: PIK3CA, SHC1, SOS1.
- Found in complexes with one another: RASA1, SHC1.
- Found in complexes with one another: FRS3, SOS1 [PMID 15689573].
- Found in complexes with one another: PTK2B, PTPN11.
- Found in complexes with one another: FGF19, FGFR4, NCAM1 [PMID 15689573, 17627937].
- Found in complexes with one another: FGFR1, NCAM1.
- Found in complexes with one another: FGF19, FGFR4, KLB [PMID 17452648, 17627937].
- Found in complexes with one another: PIK3CA, PIK3R1 [PMID 10372961, 10508235, 11114738, 13678960, 14681455, 15689573 and 7 more].
- Found in complexes with one another: CTTN, SRC.
- Found in complexes with one another: FOS, JUN [PMID 7816143, 8628277, 9334186, 9443941, 9510247, 9732876 and 8 more].
- Found in complexes with one another: HGF, MET [PMID 15161915].


Pathway: FGF signaling pathway